# Transforming growth factor, beta 2 (TGFB2)
Organism: Homo sapiens

Receptors in cell-cell communication lists:
1. TGFBR 1/2/3: listed by Kirouac 2010